Organism: Homo sapiens

Complexes listed under this subunit:
1. [this subunit] x2 [PDB; PDB:3t3t, PDB:3t3x, PDB:3s5f]

Subunit: FXN